FAM225A (Homo sapiens): relations recorded in Comparative Toxicogenomics Database

FAM225A is affected by S-(1,2-dichlorovinyl)-L-cysteine [PMID 35811015]; butanal [PMID 26079696]; dexamethasone [PMID 25047013]; leflunomide [PMID 28988120]; lipopolysaccharide [PMID 35811015]; temozolomide [PMID 31758290]; valproic acid [PMID 29154799].